This subsystem is the building of the "core" peptide in peptidoglycan, from UDP-N-acetylmuramate. It does not include synthesis of the components, or the processing and cross-linking.

These are the curators' notes on the SEED subsystem Peptidoglycan biosynthesis--gjo.